probable transcriptional regulator (PA2115)

Organism: Pseudomonas aeruginosa PAO1
Location: Cytoplasmic
General function: regulation of transcription, DNA-templated
Specific function: sequence-specific DNA binding transcription factor activity

Gene Ontology
Function: sequence-specific DNA binding transcription factor activity
Process: regulation of transcription, DNA-templated